MNXR148778: reaction in the MetaNetX namespace

Reaction: 1-Phosphatidyl-1D-myo-inositol 3-phosphate (MNXM1105904) + 5 H(+) (MNXM1) + 2 ATP (MNXM3) = Phosphatidylinositol-3,4,5-trisphosphate (MNXM1105915) + 2 ADP (MNXM40333)
Mass and charge balanced.
Compounds:
- 1-Phosphatidyl-1D-myo-inositol 3-phosphate (MNXM1105904; keggC:C04549), C11H15O16P2*2, charge -3, SMILES [*]C(=O)OC[C@H](COP(=O)([O-])O[C@@H]1[C@H](O)[C@H](OP(=O)([O-])[O-])[C@@H](O)[C@H](O)[C@H]1O)OC([*])=O
- H(+) (MNXM1; mnx:PROTON), H, charge 1, SMILES [H+]
- ATP (MNXM3; chebi:30616), C10H12N5O13P3, charge -4, SMILES NC1=NC=NC2=C1N=CN2[C@@H]1O[C@H](COP(=O)([O-])OP(=O)([O-])OP(=O)([O-])[O-])[C@@H](O)[C@H]1O
- Phosphatidylinositol-3,4,5-trisphosphate (MNXM1105915; keggC:C05981), C11H20O22P4*2, charge 0, SMILES [*]C(=O)OC[C@H](COP(=O)(O)O[C@H]1[C@H](O)[C@@H](OP(=O)(O)O)[C@H](OP(=O)(O)O)[C@@H](OP(=O)(O)O)[C@H]1O)OC([*])=O
- ADP (MNXM40333; chebi:456216), C10H12N5O10P2, charge -3, SMILES NC1=NC=NC2=C1N=CN2[C@@H]1O[C@H](COP(=O)([O-])OP(=O)([O-])[O-])[C@@H](O)[C@H]1O

The same reaction in each source database:
- KEGG R04504: 1-Phosphatidyl-1D-myo-inositol 3-phosphate + 2 ATP <=> Phosphatidylinositol-3,4,5-trisphosphate + 2 ADP
